Regulated operon: qoxD
Organism: Bacillus subtilis 168
Source: DBTBS 4.1

Genes
Genes Synonyms Direction Genome position Function COG ID
qoxD ipa-40d - 3914315..3914689 COG3125C

Operon evidence: Genome analysis; upstream and downstream genes are on the opposite strand
Reference: Presecan E, et al. (1997)

Promoters

No Data

Terminator

Terminator sequence Absolute position Position from stop codon Free energy [kcal/mol] Downstream of
AAAAACCCTCTTCAGTGGAAGAGGGTTTTTTGCTGTCTTC
     >>>>>>>>    <<<<<<<<
3914286..3914305
10..29
-15.2
qoxD
